Regulon: NrtR regulon
Species: Corynebacterium efficiens YS-314
Database: RegPrecise 3
Biological process: NAD biosynthesis
Effector: Adenosine diphosphate ribose
Regulator family: NrtR
Regulator locus tag: CE1117
Regulog: NrtR - Corynebacteriaceae
Regulator type: Transcription factor
Regulation mode: repressor
Size: 4 genes in 1 operons
Method: comparative genomics reconstruction; positions are relative to the first gene's start codon

Regulated operons:
Operon nrtR-nadA-nadC-sufS
  Sites: TTTGAGTCACCGTGACTGTAA at -45 (score 6.2); ATAAAGTCACCTTGACCCTAA at -11 (score 6.1)
  nrtR (CE1117): Nudix-related transcriptional regulator NrtR
  nadA (CE1116): Quinolinate synthetase (EC 4.1.99.-)
  nadC (CE1115): Quinolinate phosphoribosyltransferase [decarboxylating] (EC 2.4.2.19)
  sufS (CE1114): Cysteine desulfurase (EC 2.8.1.7)
